ribulose-1,5 diphosphate
Homo sapiens, Comparative Toxicogenomics Database, MeSH C001933

Effects on cell and tissue processes:
- [Cadmium affects cellular metabolic process] which affects the abundance of ribulose-1,5 diphosphate, in Granulosa Cells, Cell Line, Tumor (PMID 38290317)
